Anteiso-C15:0 CoA (cpd15805) in ModelSEED biochemistry

formula C36H61N7O17P3S, charge -3, mass 988.0

Formed in:
- ATP + CoA + H+ + fa4 <=> PPi + AMP + Anteiso-C15:0 CoA (rxn10405, EC 6.2.1.3)
Consumed in:
- 0.1 Palmitoyl-CoA + 0.03 strcoa + 0.03 Myristoyl-CoA + 0.01 1ag3p_BS + 0.07 Iso-C17:0 CoA + 0.17 Anteiso-C17:0 CoA + 0.01 Iso-C14:0 CoA + 0.2 Iso-C15:0 CoA + 0.34 Anteiso-C15:0 CoA + 0.05 Iso-C16:0 CoA <=> CoA + 0.01 1,2-diacyl-sn-glycerol 3-phosphate (rxn10403, EC 2.3.1.51)
- Glycerol-3-phosphate + 0.1 Palmitoyl-CoA + 0.03 strcoa + 0.03 Myristoyl-CoA + 0.07 Iso-C17:0 CoA + 0.17 Anteiso-C17:0 CoA + 0.01 Iso-C14:0 CoA + 0.2 Iso-C15:0 CoA + 0.34 Anteiso-C15:0 CoA + 0.05 Iso-C16:0 CoA <=> CoA + 0.84 H+ + 0.01 1ag3p_BS (rxn10410, EC 2.3.1.15)